Target: ILK+LIMS1+LIMS2+LIMS3+LIMS4+PARVA
Organism: Homo sapiens
Identifier: complex of P0CW19_P0CW20_P48059_Q13418_Q7Z4I7_Q9NVD7

Regulation collected from pathway and interaction resources:
1. PXN (Paxillin) activates ILK+LIMS1+LIMS2+LIMS3+LIMS4+PARVA [SIGNOR; PMID 16493410]